Organism: Bacillus licheniformis (strain ATCC 14580 / DSM 13 / JCM 2505 / CCUG 7422 / NBRC 12200 / NCIMB 9375 / NCTC 10341 / NRRL NRS-1264 / Gibson 46)

Member: D-alanine--D-alanyl carrier protein ligase, gene dltA (BLi04080), UniProt Q65DH1, EC 6.2.1.54
  holo-[D-alanyl-carrier protein] + D-alanine + ATP = D-alanyl-[D-alanyl-carrier protein] + AMP + diphosphate [RHEA:55132]
  Location: Cytoplasm
  Evidence for the pathway: by sequence model
Member: D-alanyl carrier protein, gene dltC (BLi04082), UniProt Q65DG9
  Location: Cytoplasm
  Function: Carrier protein involved in the D-alanylation of lipoteichoic acid (LTA). The loading of thioester-linked D-alanine onto DltC is catalyzed by D-alanine--D-alanyl carrier protein ligase DltA. The DltC-carried D-alanyl group is further transferred to cell membrane phosphatidylglycerol (PG) by forming an ester bond, probably catalyzed by DltD. D-alanylation of LTA plays an important role in modulating the properties of the cell wall in Gram-positive bacteria, influencing the net charge of the cell wall.
  Evidence for the pathway: by sequence model

Pathway: lipoteichoic acid biosynthesis (cell wall biogenesis) in Bacillus licheniformis (strain ATCC 14580 / DSM 13 / JCM 2505 / CCUG 7422 / NBRC 12200 / NCIMB 9375 / NCTC 10341 / NRRL NRS-1264 / Gibson 46).
